Pathway figure: Summary of identified microRNAs that target key proteins of autophagic pathway for regulation of autophagy
Paper: MicroRNA regulation of autophagy in cardiovascular disease. Matthew A. Sermersheim, et al. Front Biosci (Landmark Ed). ;22:48-65. PMC5349319, F3
Possible Homo sapiens genes, matched automatically to the figure's text: MIR630, UVRAG, ULK1, ULK2, ATG101, AMBRA1, ATG7, ATG12, ATG10, ATG5, SQSTM1, ATG3
